EC 4.6.1.1: adenylate cyclase (BRENDA) (part 19 of 25)
Reaction: ATP = 3',5'-cyclic AMP + diphosphate

Variants (continued):
- D425A (catalytically inactive mutant of isoform AC6, the expression of the mutant is associated with marked reduction in cAMP production); Rattus norvegicus [Gao 2011]
- D440A (almost no activity); Rattus norvegicus [Tesmer 1999]
- D440N (almost no activity); Rattus norvegicus [Tesmer 1999]
- D55K (the mutant shows increased Km for Mg2+ compared to the wild type enzyme); Yersinia pestis [Gallagher 2011]
- D650A (mutation in cyaB1-595-859 catalytical domain, no activity); Anabaena sp. [Kanacher 2002]
- E10A (gives crystals that are unsuitable owing to poor crystal growth or poor diffraction); Yersinia pestis [Smith 2006]
- E10A (the mutation results in about 8fold reduction in activity with 20 mM Mg2+ and in a 5fold increase in activity in the presence of 10 mM Mn2+); Yersinia pestis [Gallagher 2011]
- E10Q (the mutation results in about 8fold reduction in activity with 20 mM Mg2+ and in a 5fold increase in activity in the presence of 10 mM Mn2+); Yersinia pestis [Gallagher 2011]
- E12Q (the mutation results in sharp decreases in activity in the presence of 10 mM Mn2+ or 20 mM Mg2+); Yersinia pestis [Gallagher 2011]
- E136A (gives crystals that are unsuitable owing to poor crystal growth or poor diffraction); Yersinia pestis [Smith 2006]
- E136A (shift of the pH optimum by about 0.5 unit to acidic pH); Mycobacterium tuberculosis [Findeisen 2007]
- E136A (the mutation results in sharp decreases in activity in the presence of 10 mM Mn2+ or 20 mM Mg2+); Yersinia pestis [Gallagher 2011]
- E136R (shift of the pH optimum by about 0.5 unit to acidic pH); Mycobacterium tuberculosis [Findeisen 2007]
- E185A (site-directed mutagenesis, the mutant shows highly reduced activity compared to the wild-type enzyme); Escherichia coli [Linder 2008]
- E189R (the mutant shows increased activity compared to the wild type enzyme); Pseudomonas aeruginosa [Topal 2012]
- E195A (mutation with partially relieved inhibition and 4fold increased enzyme activity at pH 8.0, pH optimum shifted from 5.8 to 6.5); Mycobacterium tuberculosis [Tews 2005]
- E242A (site-directed mutagenesis, the mutant shows reduced Vmax and altered Km compared to the wild-type enzyme); Escherichia coli [Linder 2008]
- E377G (the mutant shows increased activity compared to the wild type enzyme); Pseudomonas aeruginosa [Topal 2012]
- E497K/C566D (mutations within the nucleotide binding site generates rhodopsin-adenylyl cyclases); Catenaria anguillulae [Scheib 2018]
- E84A (gives crystals that are unsuitable owing to poor crystal growth or poor diffraction); Yersinia pestis [Smith 2006]
- F1078S (isoform VI, mutation within the GALPHAS binding pocket); Homo sapiens [Chen-Goodspeed 2005]
- F197S (mutant shows no activation on light exposure); Oscillatoria acuminata [Ohki 2016]
- F363R (Rv1625c mutant, does not result in a gain of guanylyl cyclase activity, but leads to severely compromised adenylyl cyclase activity); Mycobacterium tuberculosis [Shenoy 2006]
- F363R (mutant with poor adenylate cyclase acitivity); Mycobacterium tuberculosis [Ketkar 2006]
- F399H (the mutant shows increased activity compared to the wild type enzyme); Pseudomonas aeruginosa [Topal 2012]
- F399I (the mutant shows increased activity compared to the wild type enzyme); Pseudomonas aeruginosa [Topal 2012]
- F5A (the mutant shows increased Km for Mg2+ compared to the wild type enzyme); Yersinia pestis [Gallagher 2011]
- G463D (mutant does not show increased cAMP levels); Escherichia coli [Crasnier 1990]
- H103A (pH regulation is barely affected, not involved in pH-regulation); Mycobacterium tuberculosis [Findeisen 2007]
- H140A (pH regulation is barely affected, not involved in pH-regulation, shift of the pH optimum by about 0.5 unit to acidic pH); Mycobacterium tuberculosis [Findeisen 2007]
- H140R (inhibition is relaxed slightly, with a shift of the pH optimum toward more basic values); Mycobacterium tuberculosis [Findeisen 2007]
- H192A (mutant with wild-type phenotype at pH 8.0, the slope of activation is shifted by 0.5 pH units towards the acidic pH. 10fold higher enzyme activity at pH 8.0 than the wild type); Mycobacterium tuberculosis [Tews 2005]
- H351A (mutant with no enzyme activity); Bacillus anthracis [Gupta 2006]
- H351F (mutant with 40fold decreased enzyme activity); Bacillus anthracis [Gupta 2006]
- H351N (mutant with 34fold decreased enzyme activity); Bacillus anthracis [Gupta 2006]
- H58A (pH regulation is barely affected, not involved in pH-regulation); Mycobacterium tuberculosis [Findeisen 2007]
- I352T (the mutant shows increased activity compared to the wild type enzyme); Pseudomonas aeruginosa [Topal 2012]
- K136A (site-directed mutagenesis, the mutant shows reduced Vmax and altered Km compared to the wild-type enzyme); Escherichia coli [Linder 2008]
- K14A (the mutation results in sharp decreases in activity in the presence of 10 mM Mn2+ or 20 mM Mg2+); Yersinia pestis [Gallagher 2011]
- K1876M (large decrease in cAMP signalling); Saccharomyces cerevisiae [Dumortier 2000]
- K187E (Rv1647 mutant, mutation of C1-like substrate specifying residues, barely active, does not lead to a gain in guanylyl cyclase activity); Mycobacterium tuberculosis [Shenoy 2006]
- K187E/D241C (Rv1647 mutant, mixture of artificial C1-like mutants, reconstitutes high adenylyl cyclase activity, does not lead to a gain in guanylyl cyclase activity); Mycobacterium tuberculosis [Shenoy 2006]
- K253A (site-directed mutagenesis, the mutant shows reduced Vmax and altered Km compared to the wild-type enzyme); Escherichia coli [Linder 2008]
- K260A (site-directed mutagenesis, the mutant shows highly reduced activity compared to the wild-type enzyme); Escherichia coli [Linder 2008]
- K264A (site-directed mutagenesis, the mutant shows highly reduced activity compared to the wild-type enzyme); Escherichia coli [Linder 2008]
- K274A (the mutation significantly reduces adenylate cyclase activity); Pseudomonas aeruginosa [Fulcher 2010]
- K296A (Rv1625c mutant, mutation of the substrate specifying residue, leads to significant decrease in adenylyl cyclase activity, can not reconstitute activity with C1 or C2 domains of the mammalian adenylyl cyclase isoforms or with Rv1647); Mycobacterium tuberculosis [Shenoy 2006]
- K296A/D365A/R376A (mixture of artificial C1-like mutants of Rv1625c, reconstitutes an active enzyme); Mycobacterium tuberculosis [Shenoy 2006]
- K296E (0.5% of wild-type activity, mutant displays classical Michaelis-Menten kinetics, in contrast to the sigmoidal kinetics of the wild-type); Mycobacterium tuberculosis [Shenoy 2003]
- K296E (Rv1625c mutant, does not result in a gain of guanylyl cyclase activity, but leads to severely compromised adenylyl cyclase activity); Mycobacterium tuberculosis [Shenoy 2006]
- K296E (mutant with about 400fold reduced enzyme activity); Mycobacterium tuberculosis [Ketkar 2006]
- K296E/D365C (0.025% of wild-type activity, mutant displays classical Michaelis-Menten kinetics, in contrast to the sigmoidal kinetics of the wild-type); Mycobacterium tuberculosis [Shenoy 2003]
- K296E/D365C (double mutant with severely compromised enzyme activity); Mycobacterium tuberculosis [Ketkar 2006]
- K296E/F363R/D365C (0.5% of wild-type activity, mutant displays classical Michaelis-Menten kinetics, in contrast to the sigmoidal kinetics of the wild-type); Mycobacterium tuberculosis [Shenoy 2003]
- K296E/F363R/D365C (Rv1625c mutant, is largely monomeric, has neither adenylyl cyclase or guanylyl cyclase activity, unable to heterodimerize with the wild-type protein); Mycobacterium tuberculosis [Shenoy 2006]
- K296E/F363R/D365C (triple mutant with severely compromised enzyme activity); Mycobacterium tuberculosis [Ketkar 2006]
- K332A (site-directed mutagenesis, the mutant shows highly reduced activity compared to the wild-type enzyme); Escherichia coli [Linder 2008]
- K372A (mutant with 30fold reduced catalytic rate constant and 3fold increased Km value for ATP); Bacillus anthracis [Guo 2004]
- K533E (no activity); Arthrospira platensis [Kasahara 2001]
- K533E/I603R/D605C (mutant lose adenylyl cyclase activity but obtains significant guanylyl cyclase activity); Arthrospira platensis [Kasahara 2001]
- K76A (the mutation results in sharp decreases in activity in the presence of 10 mM Mn2+ or 20 mM Mg2+); Yersinia pestis [Gallagher 2011]
- K81M (mutant with no detectable enzyme activity); Pseudomonas aeruginosa [Yahr 1998]
- K88I (mutant with no detectable enzyme activity); Pseudomonas aeruginosa [Yahr 1998]
- L111A/L115A (mutant shows no activation on light exposure); Oscillatoria acuminata [Ohki 2016]
- L259V affinity for cAMP is at least 11fold higher than for cGMP; Anabaena sp. [Linder 2007]
- L326P (the mutant shows increased activity compared to the wild type enzyme); Pseudomonas aeruginosa [Topal 2012]
- L72A (the mutant shows about 2fold increased Km for Mg2+ compared to the wild type enzyme); Yersinia pestis [Gallagher 2011]
- M140A (the mutation results in moderate to sharp decreases in activity in the presence of 10 mM Mn2+ or 20 mM Mg2+); Yersinia pestis [Gallagher 2011]
- more | replacement of the entire beta1-beta3 region, Ile250 to Ile283, of the cyaB1 GAF B subdomain with Asn411 to Tyr443 of GAF B from rat phosphodiesterase 2, is stimulated by cGMP 10.5fold similar to wild-type cyaB1, whereas activation by cAMP is eliminated, thus switched specificity of the cyaB1 tandem GAF domain from cAMP to cGMP. Swapping of the anterior part, Ile250 to Gly267, in cyaB1 GAF B with Asn411 to Asn426 of rat phosphodiesterase 2, which is stimulated by neither cAMP nor cGMP up to 10 mM. Swapping the C-terminal W270 to I283 section of cyaB1 for Val429 to Tyr443 from rat phosphodiesterase 2 yields a protein that is highly stimulated by both cAMP and cGMP, i.e. purine specificity is lost. Elongation of the swapped stretch of amino acids towards the N-terminal, e.g. when Thr258/Leu259 are included in the domain swapping and replaced by Ser and Val cNMP, specificity is inverted, i.e. the efficacy of cAMP is almost lost, whereas cGMP stimulates cyaB1 AC potently; Anabaena sp. [Linder 2007]
- N1090D (isoform V, mutation within the GALPHAS binding pocket); Homo sapiens [Chen-Goodspeed 2005]
- N256A (mutant shows no activation on light exposure); Oscillatoria acuminata [Ohki 2016]
- N347A (the mutant shows an enzymatic activity that is reduced by about half as well as 5fold reduced affinity for calmodulin); Bordetella pertussis [Selwa 2014]
- N728A (mutation in cyaB1-595-859 catalytical domain, no activity); Anabaena sp. [Kanacher 2002]
- N955A (mutation prevents glycosylation); Homo sapiens [Cumbay 2004]
- N964A (mutation prevents glycosylation); Homo sapiens [Cumbay 2004]
- Q260A/R262A (a CyaA 1-373 mutant, the mutant shows reduced calmodulin-dependent activation of CyaA compared to the wild-type CyaA); Bordetella pertussis [Guo 2008]
- Q260C (the mutant shows about 1000fold reduced potency to be activated by calmodulin compared to the wild-type CyaA); Bordetella pertussis [Guo 2008]
- Q57K/N106D (Rv0386 mutant, abolishes activity); Mycobacterium tuberculosis [Shenoy 2006]
- R113A (the mutation results in sharp decreases in activity in the presence of 10 mM Mn2+ and no activity with Mg2+); Yersinia pestis [Gallagher 2011]
- R132A (shift of the pH optimum by about 0.5 unit to acidic pH); Mycobacterium tuberculosis [Findeisen 2007]
- R132E (results in a biphasic pH activity curve with a minimum at pH 6.5 and higher activity at basic pH values); Mycobacterium tuberculosis [Findeisen 2007]
- R188H (mutant does not show increased cAMP levels); Escherichia coli [Crasnier 1990]
- R18A (88% of wild-type activity, in the presence of 2 mM Mn2+); Mycobacterium tuberculosis [Reddy 2001]
- R18A/R19G (67% of wild-type activity, in the presence of 2 mM Mn2+); Mycobacterium tuberculosis [Reddy 2001]
- R19A (site-directed mutagenesis, the mutant shows reduced Vmax and altered Km compared to the wild-type enzyme); Escherichia coli [Linder 2008]
- R19G (78% of wild-type activity, in the presence of 2 mM Mn2+); Mycobacterium tuberculosis [Reddy 2001]
- r23ExoY (mutant with histidine tag at carboxyl-terminal position, detectable enzyme activity); Pseudomonas aeruginosa [Yahr 1998]
- R27A (78% of wild-type activity, in the presence of 2 mM Mn2+); Mycobacterium tuberculosis [Reddy 2001]
- R309A (mutation renders holoenzyme active and unregulated); Mycobacterium tuberculosis [Tews 2005]
- R318W (the mutant shows increased activity compared to the wild type enzyme); Pseudomonas aeruginosa [Topal 2012]
- R31G (118% of wild-type activity, in the presence of 2 mM Mn2+); Mycobacterium tuberculosis [Reddy 2001]
- R338A/D360A (the mutant shows no affected catalytic efficiency but 6fold reduced affinity for calmodulin); Bordetella pertussis [Selwa 2014]
- R338A/N347A/D360A (the mutant shows 15% of wild type turnover and exhibits 200fold reduced affinity for calmodulin); Bordetella pertussis [Selwa 2014]
- R376A (Rv1625c mutant, mutation of the transition state stabilizing residue, leads to significant decrease in adenylyl cyclase activity); Mycobacterium tuberculosis [Shenoy 2006]
- R412H (the mutant shows slightly increased activity compared to the wild type enzyme); Pseudomonas aeruginosa [Topal 2012]
- R43A (61% of wild-type activity, in the presence of 2 mM Mn2+); Mycobacterium tuberculosis [Reddy 2001]
- R43A/R44G (1.3% of wild-type activity, in the presence of 2 mM Mn2+); Mycobacterium tuberculosis [Reddy 2001]
- R43A/R44G (Rv1625c mutant, mutation of two arginine residues in the extreme N-terminal region, preceding the first transmembrane helix, severely compromises adenylyl activity of the full length protein); Mycobacterium tuberculosis [Shenoy 2006]
- R43K (77% of wild-type activity, in the presence of 2 mM Mn2+); Mycobacterium tuberculosis [Reddy 2001]
- R43K/R44K (39% of wild-type activity, in the presence of 2 mM Mn2+); Mycobacterium tuberculosis [Reddy 2001]
- R44G (41% of wild-type activity, in the presence of 2 mM Mn2+); Mycobacterium tuberculosis [Reddy 2001]
- R44K (116% of wild-type activity, in the presence of 2 mM Mn2+); Mycobacterium tuberculosis [Reddy 2001]
- R456L (the mutant shows strongly increased activity compared to the wild type enzyme); Pseudomonas aeruginosa [Topal 2012]
- R46A (85% of wild-type activity, in the presence of 2 mM Mn2+); Mycobacterium tuberculosis [Reddy 2001]
- R46K (135% of wild-type activity, in the presence of 2 mM Mn2+); Mycobacterium tuberculosis [Reddy 2001]
- R4G (77% of wild-type activity, in the presence of 2 mM Mn2+); Mycobacterium tuberculosis [Reddy 2001]
- R63A (the mutation results in sharp decreases in activity in the presence of 10 mM Mn2+ or 20 mM Mg2+); Yersinia pestis [Gallagher 2011]
- rExoY (mutant with histidine tag at amino-terminal position, detectable enzyme activity); Pseudomonas aeruginosa [Yahr 1998]
- S103A (site-directed mutagenesis, the mutant has a 17fold higher Km for ATP compared to the wild-type enzyme, and the mutation causes a marked reduction of discrimination between ATP- and ADP- or AMP-derived inhibitors); Escherichia coli [Linder 2008]
- S106A (site-directed mutagenesis, the mutation reduces the mutant activity to 25% of the wild-type enzyme activity, kinetic analysis show a 58% reduction of the Vmax and a doubling of the Km compared to the wild-type enzyme); Escherichia coli [Linder 2008]
- S113A (site-directed mutagenesis, the mutant shows highly reduced activity compared to the wild-type enzyme); Escherichia coli [Linder 2008]
- T189A (site-directed mutagenesis, the mutant shows highly reduced activity compared to the wild-type enzyme); Escherichia coli [Linder 2008]
- T258S preference for cGMP over cAMP is 35fold, affinity for both cyclic nucleotides is enhanced; Anabaena sp. [Linder 2007]
- T258S/L259V response to cGMP is highly diminished; Anabaena sp. [Linder 2007]
- T351A (the mutation significantly reduces adenylate cyclase activity); Pseudomonas aeruginosa [Fulcher 2010]
- V1027A/L1031A (is not catalytically active under basal, Galphas- or forskolin-stimulated conditions); Bos taurus [Diel 2008]
- W118A (site-directed mutagenesis, the mutant shows highly reduced activity compared to the wild-type enzyme); Escherichia coli [Linder 2008]
- W200A (site-directed mutagenesis, the mutant shows highly reduced activity compared to the wild-type enzyme); Escherichia coli [Linder 2008]
- W249A (site-directed mutagenesis, the mutant shows reduced Vmax and altered Km compared to the wild-type enzyme); Escherichia coli [Linder 2008]
- W374A (site-directed mutagenesis, the mutant shows reduced Vmax and altered Km compared to the wild-type enzyme); Escherichia coli [Linder 2008]
- Y1082L (mutation in AC9 confers both binding and activation by forskolin); Mus musculus [Defer 2000]
- Y125A (mutant shows no activation on light exposure); Oscillatoria acuminata [Ohki 2016]
- Y394A (site-directed mutagenesis, the mutant shows reduced Vmax and altered Km compared to the wild-type enzyme); Escherichia coli [Linder 2008]

Subunits:
- CyaA has two functional domains: the C-terminal domain of about 1300 amino acids, which has membrane-targeting and pore-forming activity, and the 400 amino acid N-terminal domain which has adenylate cyclase enzymatic activity. Intoxication can be triggered by CyaA monomers at low toxin concentrations, whereas cytolytic activity is a co-operative event, mediated by an oligomeric structure consisting of two or more toxin monomers responsible for the production of the pores or channels at higher toxin concentrations; Bordetella pertussis [Cheung 2009]
- epitope mapping of cytosolic isozymes, overview; Rattus norvegicus [Farrell 2008b]
- structure-function relationship, overview; Escherichia coli [Linder 2008]
- the soluble isozyme contains two catalytic domains, a C-terminal autoinhibitory domain and leucine zipper, and a P-loop for binding of ATP and GTP; Rattus norvegicus [Lomovatskaya 2008]
- tmAC possesses two homologous large cytoplasmic C-terminal domains, C1 and C2, of about 25 kDA each, which are turned to each other in a head-to-tail manner and forming the acive site and the forskolin binding site, the Gs GTP-binding protein and the Gi GTP-binding protein binding sites, the enzyme also possesses a glycosylated transmembrane domain M2; Medicago sativa [Lomovatskaya 2008]
- tmAC possessses two homologous large cytoplasmic C-terminal domains, C1 and C2, of about 25 kDA each, which are turned to each other in a head-to-tail manner and forming the acive site and the forskolin binding site, the Gs GTP-binding protein and the Gi GTP-binding protein binding sites, the enzyme also possesses a glycosylated transmembrane domain M2; Solanum tuberosum, Nicotiana tabacum, Bryum argenteum [Lomovatskaya 2008]
- topology and structure of adenylyl cyclases, mammalian transmembrane adenylyl cyclases share a similar topology of a variable N-terminus and two repeats of a membrane-spanning domain followed by a cytoplasmic domain, the cytoplasmic domains form the catalytic moiety at their interface, creating a pseudosymmetrical site that is primed for bidirectional regulation, crystal structure analysis, overview; Mammalia, Mus musculus [Sadana 2009]
- x * 103300, isoform AC2, calculated from amino acid sequence; Apis mellifera [Balfanz 2012]
- x * 107000, isoform AC2, SDS-PAGE; Apis mellifera [Balfanz 2012]
- x * 108000, deduced from nucleotide sequence, splice variant 3; Plasmodium falciparum [Muhia 2003]
- x * 146600, isoform AC8, calculated from amino acid sequence; Apis mellifera [Balfanz 2012]
- x * 147000, isoform AC8, SDS-PAGE; Apis mellifera [Balfanz 2012]
- x * 171000, immunoblot, full length sAC; Mus musculus, Rattus norvegicus [Jaiswal 2001]
- x * 21500, SDS-PAGE; Catenaria anguillulae [Scheib 2018]
- x * 40000, SDS-PAGE; Synechocystis sp. PCC 6803 [Masuda 2004]
- x * 45000, SDS-PAGE; Mycobacterium tuberculosis [Reddy 2001]
- x * 48000, SDS-PAGE, proteolytically processed active form; Rattus norvegicus [Buck 1999]
- x * 50000, SDS-PAGE; Bordetella pertussis [Selwa 2014]
- x * 81000, deduced from nucleotide sequence, splice variant 1; Plasmodium falciparum [Muhia 2003]
- x * 97000, deduced from nucleotide sequence; Plasmodium falciparum [Weber 2003]
- x * 98000, deduced from nucleotide sequence; Paramecium tetraurelia [Weber 2003]
- dimer; Mycobacterium tuberculosis, Caulobacter vibrioides, Homo sapiens [Shenoy 2006, Sinha 2007, Cooper 2006]
- dimer (2 * 29000, wild type, SDS-PAGE); Mycobacterium tuberculosis [Ketkar 2006]
- dimer (2 * 46000, SDS-PAGE); Glutamicibacter nicotianae [Takai 1974]
- dimer (adenylate cyclases 2 and 5 can form a functional heterodimeric complex in HEK-293 cells); Mus musculus [Baragli 2008]
- dimer (crystallography); Yersinia pestis [Gallagher 2006]
- dimer (gel filtration); Yersinia pestis, Mycobacterium tuberculosis [Smith 2006, Abdel Motaal 2006]
- dimer (histidine-tagged auto-inhibitory domain Rv1264N, gel filtration); Mycobacterium tuberculosis [Findeisen 2007]
- dimer (x-ray crystallography); Yersinia pestis [Gallagher 2011]
- heterodimer; Rattus norvegicus [Sinha 2007]
- heterodimer (enzymes ACB and ACG); Dictyostelium discoideum [Linder 2006]
- heterotetramer; Euglena gracilis [Linder 2006]
- homodimer; Saccharomyces cerevisiae, Pseudomonas aeruginosa, Trypanosoma brucei, Myxococcus xanthus, Arthrospira platensis, Mycobacterium tuberculosis, Nostoc sp. PCC 7120 = FACHB-418 [Linder 2006, Sinha 2007]
- homodimer (2 * 40000, SDS-PAGE); Pseudomonas aeruginosa [Topal 2012]
- homodimer (Rv1900c and Rv1264); Mycobacterium tuberculosis [Sinha 2007]
- homodimer (enzyme ACA); Dictyostelium discoideum [Linder 2006]
- monomer (1 * 46000, immunoblot, truncated sAC resulting from alternative splicing); Mus musculus, Rattus norvegicus [Jaiswal 2001]

References:
[Takai 1974] Takai, K.; Kurashina, Y.; Suzuki-Hori, C.; Okamoto, H.; Hayaishi, O. Adenylate cyclase from Brevibacterium liquefaciens. I. Purification, crystallization, and some properties (1974), J. Biol. Chem., 249, 1965-1972.
[Crasnier 1990] Crasnier, M.; Danchin, A. Characterization of Escherichia coli adenylate cyclase mutants with modified regulation (1990), J. Gen. Microbiol., 136, 1825-1831.
[Defer 2000] Defer, N.; Best-Belpomme, M.; Hanoune, J. Tissue specificity and physiological relevance of various isoforms of adenylyl cyclase (2000), Am. J. Physiol., 279, F400-F416.
[Weber 2003] Weber, J.H.; Vishnyakov, A.; Hambach, K.; Schultz, A.; Schultz, J.E.; Linder, J.U. Adenylyl cyclases from Plasmodium, Paramecium and Tetrahymena are novel ion channel/enzyme fusion proteins (2003), Cell. Signal., 16, 115-125.
[Kanacher 2002] Kanacher, T.; Schultz, A.; Linder, J.U.; Schultz, J.E. A GAF-domain-regulated adenylyl cyclase from Anabaena is a self-activating cAMP switch (2002), EMBO J., 21, 3672-3680.
[Shenoy 2003] Shenoy, A.R.; Srinivasan, N.; Subramaniam, M.; Visweswariah, S.S. Mutational analysis of the Mycobacterium tuberculosis Rv1625c adenylyl cyclase: residues that confer nucleotide specificity contribute to dimerization (2003), FEBS Lett., 545, 253-259.
[Dumortier 2000] Dumortier, F.; Vanhalewyn, M.; Debast, G.; Colombo, S.; Ma, P.; Winderickx, J.; Van Dijck, P.; Thevelein, J.M. A specific mutation in Saccharomyces cerevisiae adenylate cyclase, Cyr1K1876M, eliminates glucose- and acidification-induced cAMP signalling and delays glucose-induced loss of stress resistance (2000), Int. J. Food Microbiol., 55, 103-107.
[Kasahara 2001] Kasahara, M.; Unno, T.; Yashiro, K.; Ohmori, M. CyaG, a novel cyanobacterial adenylyl cyclase and a possible ancestor of mammalian guanylyl cyclases (2001), J. Biol. Chem., 276, 10564-10569.
[Jaiswal 2001] Jaiswal, B.S.; Conti, M. Identification and functional analysis of splice variants of the germ cell soluble adenylyl cyclase (2001), J. Biol. Chem., 276, 31698-31708.
[Reddy 2001] Reddy, S.K.; Kamireddi, M.; Dhanireddy, K.; Young, L.; Davis, A.; Reddy, P.T. Eukaryotic-like adenylyl cyclases in Mycobacterium tuberculosis H37Rv: cloning and characterization (2001), J. Biol. Chem., 276, 35141-35149.
[Muhia 2003] Muhia, D.K.; Swales, C.A.; Eckstein-Ludwig, U.; Saran, S.; Polley, S.D.; Kelly, J.M.; Schaap, P.; Krishna, S.; Baker, D.A. Multiple splice variants encode a novel adenylyl cyclase of possible plastid origin expressed in the sexual stage of the malaria parasite Plasmodium falciparum (2003), J. Biol. Chem., 278, 22014-22022.
[Cumbay 2004] Cumbay, M.G.; Watts, V.J. Novel Regulatory Properties of Human Type 9 Adenylate Cyclase (AC9) (2004), J. Pharmacol. Exp. Ther., 310, 108-115.
[Buck 1999] Buck, J.; Sinclair, M.L.; Schapal, L.; Cann, M.J.; Levin, L.R. Cytosolic adenylyl cyclase defines a unique signaling molecule in mammals (1999), Proc. Natl. Acad. Sci. USA, 96, 79-84.
[Tesmer 1999] Tesmer, J.J.G.; Sunahara, R.K.; Johnson, R.A.; Gosselin, G.; Gilman, A.G.; Sprang, S.R. Two-metal-ion catalysis in adenylyl cyclase (1999), Science, 285, 756-760.
[Gupta 2006] Gupta, M.; Alam, S.; Bhatnagar, R. Kinetic characterization and ligand binding studies of His351 mutants of Bacillus anthracis adenylate cyclase (2006), Arch. Biochem. Biophys., 446, 28-34.
[Masuda 2004] Masuda, S.; Ono, T.a. Biochemical characterization of the major adenylyl cyclase, Cya1, in the cyanobacterium Synechocystis sp. PCC 6803 (2004), FEBS Lett., 577, 255-258.
[Guo 2004] Guo, Q.; Shen, Y.; Zhukovskaya, N.L.; Florian, J.; Tang, W.J. Structural and Kinetic Analyses of the Interaction of Anthrax Adenylyl Cyclase Toxin with Reaction Products cAMP and Pyrophosphate (2004), J. Biol. Chem., 279, 29427-29435.
[Chen-Goodspeed 2005] Chen-Goodspeed, M.; Lukan, A.N.; Dessauer, C.W. Modeling of Gas and Gai Regulation of Human Type V and VI Adenylyl Cyclase (2005), J. Biol. Chem., 280, 1808-1816.
[Ketkar 2006] Ketkar, A.D.; Shenoy, A.R.; Ramagopal, U.A.; Visweswariah, S.S.; Suguna, K. A Structural Basis for the Role of Nucleotide Specifying Residues in Regulating the Oligomerization of the Rv1625c Adenylyl Cyclase from M. tuberculosis (2006), J. Mol. Biol., 356, 904-916.
[Yahr 1998] Yahr, T.L.; Vallis, A.J.; Hancock, M.K.; Barbieri, J.T.; Frank, D.W. ExoY, an adenylate cyclase secreted by the Pseudomonas aeruginosa type III system (1998), Proc. Natl. Acad. Sci. USA, 95, 13899-13904.
[Tews 2005] Tews, I.; Findeisen, F.; Sinning, I.; Schultz, A.; Schultz, J.E.; Linder, J.U. The Structure of a pH-Sensing Mycobacterial Adenylyl Cyclase Holoenzyme (2005), Science, 308, 1020-1023.
[Smith 2006] Smith, N.; Kim, S.K.; Reddy, P.T.; Gallagher, D.T. Crystallization of the class IV adenylyl cyclase from Yersinia pestis (2006), Acta Crystallogr. Sect. F, 62, 200-204.
[Diel 2008] Diel, S.; Beyermann, M.; Navarro Llorens, J.M.; Wittig, B.; Kleuss, C. Two Interaction Sites on Mammalian Adenylyl Cyclase Type I and II: modulation by calmodulin and Gbetagamma (2008), Biochem. J., 411, 449-456.
[Linder 2006] Linder, J.U. Class III adenylyl cyclases: molecular mechanisms of catalysis and regulation (2006), Cell. Mol. Life Sci., 63, 1736-1751.
[Abdel Motaal 2006] Abdel Motaal, A.; Tews, I.; Schultz, J.E.; Linder, J.U. Fatty acid regulation of adenylyl cyclase Rv2212 from Mycobacterium tuberculosis H37Rv (2006), FEBS J., 273, 4219-4228.
[Linder 2007] Linder, J.U.; Bruder, S.; Schultz, A.; Schultz, J.E. Changes in purine specificity in tandem GAF chimeras from cyanobacterial cyaB1 adenylate cyclase and rat phosphodiesterase 2 (2007), FEBS J., 274, 1514-1523.
[Shenoy 2006] Shenoy, A.R.; Visweswariah, S.S. Mycobacterial adenylyl cyclases: biochemical diversity and structural plasticity (2006), FEBS Lett., 580, 3344-3352.
[Gallagher 2006] Gallagher, D.T.; Smith, N.N.; Kim, S.K.; Heroux, A.; Robinson, H.; Reddy, P.T. Structure of the class IV adenylyl cyclase reveals a novel fold (2006), J. Mol. Biol., 362, 114-122.
[Findeisen 2007] Findeisen, F.; Linder, J.U.; Schultz, A.; Schultz, J.E.; Bruegger, B.; Wieland, F.; Sinning, I.; Tews, I. The structure of the regulatory domain of the adenylyl cyclase Rv1264 from Mycobacterium tuberculosis with bound oleic acid (2007), J. Mol. Biol., 369, 1282-1295.
[Sinha 2007] Sinha, S.C.; Sprang, S.R. Structure, mechanism, regulation and evolution of class III nucleotidyl cyclases (2007), Rev. Physiol. Biochem. Pharmacol., 157, 105-140.
[Cooper 2006] Cooper, D.M.; Crossthwaite, A.J. Higher-order organization and regulation of adenylyl cyclases (2006), Trends Pharmacol. Sci., 27, 426-431.
[Linder 2008] Linder, J.U. Structure-function relationships in Escherichia coli adenylate cyclase (2008), Biochem. J., 415, 449-454.
[Baragli 2008] Baragli, A.; Grieco, M.L.; Trieu, P.; Villeneuve, L.R.; Hebert, T.E. Heterodimers of adenylyl cyclases 2 and 5 show enhanced functional responses in the presence of Galpha s (2008), Cell. Signal., 20, 480-492.
[Guo 2008] Guo, Q.; Jureller, J.E.; Warren, J.T.; Solomaha, E.; Florian, J.; Tang, W.J. Protein-protein docking and analysis reveal that two homologous bacterial adenylyl cyclase toxins interact with calmodulin differently (2008), J. Biol. Chem., 283, 23836-23845.
[Lomovatskaya 2008] Lomovatskaya, L.A.; Romanenko, A.S.; Filinova, N.V. Plant adenylate cyclases (2008), J. Recept. Signal Transduct. Res., 28, 531-542.
[Cheung 2009] Cheung, G.Y.; Kelly, S.M.; Jess, T.J.; Prior, S.; Price, N.C.; Parton, R.; Coote, J.G. Functional and structural studies on different forms of the adenylate cyclase toxin of Bordetella pertussis (2009), Microb. Pathog., 46, 36-42.
[Sadana 2009] Sadana, R.; Dessauer, C.W. Physiological roles for G protein-regulated adenylyl cyclase isoforms: insights from knockout and overexpression studies (2009), Neurosignals, 17, 5-22.
[Farrell 2008b] Farrell, J.; Ramos, L.; Tresguerres, M.; Kamenetsky, M.; Levin, L.R.; Buck, J. Somatic soluble adenylyl cyclase isoforms are unaffected in Sacy tm1Lex/Sacy tm1Lex knockout mice (2008), PLoS ONE, 3, e3251.
[Gallagher 2011] Gallagher, D.T.; Kim, S.K.; Robinson, H.; Reddy, P.T. Active-site structure of class IV adenylyl cyclase and transphyletic mechanism (2011), J. Mol. Biol., 405, 787-803.
[Fulcher 2010] Fulcher, N.B.; Holliday, P.M.; Klem, E.; Cann, M.J.; Wolfgang, M.C. The Pseudomonas aeruginosa Chp chemosensory system regulates intracellular cAMP levels by modulating adenylate cyclase activity (2010), Mol. Microbiol., 76, 889-904.
[Gao 2011] Gao, M.H.; Tang, T.; Lai, N.C.; Miyanohara, A.; Guo, T.; Tang, R.; Firth, A.L.; Yuan, J.X.; Hammond, H.K. Beneficial effects of adenylyl cyclase type 6 (AC6) expression persist using a catalytically inactive AC6 mutant (2011), Mol. Pharmacol., 79, 381-388.
[Balfanz 2012] Balfanz, S.; Ehling, P.; Wachten, S.; Jordan, N.; Erber, J.; Mujagic, S.; Baumann, A. Functional characterization of transmembrane adenylyl cyclases from the honeybee brain (2012), Insect Biochem. Mol. Biol., 42, 435-445.
[Selwa 2014] Selwa, E.; Davi, M.; Chenal, A.; Sotomayor-Perez, A.C.; Ladant, D.; Malliavin, T.E. Allosteric activation of Bordetella pertussis adenylyl cyclase by calmodulin: molecular dynamics and mutagenesis studies (2014), J. Biol. Chem., 289, 21131-21141.
[Topal 2012] Topal, H.; Fulcher, N.B.; Bitterman, J.; Salazar, E.; Buck, J.; Levin, L.R.; Cann, M.J.; Wolfgang, M.C.; Steegborn, C. Crystal structure and regulation mechanisms of the CyaB adenylyl cyclase from the human pathogen Pseudomonas aeruginosa (2012), J. Mol. Biol., 416, 271-286.
[Scheib 2018] Scheib, U.; Broser, M.; Constantin, O.M.; Yang, S.; Gao, S.; Mukherjee, S.; Stehfest, K.; Nagel, G.; Gee, C.E.; Hegemann, P5 Rhodopsin-cyclases for photocontrol of cGMP/cAMP and 2.3 A structure of the adenylyl cyclase domain (2018), Nat. Commun., 9, 2046 .
[Ohki 2016] Ohki, M.; Sugiyama, K.; Kawai, F.; Tanaka, H.; Nihei, Y.; Unzai, S.; Takebe, M.; Matsunaga, S.; Adachi, S.; Shibayama, N.; Zhou, Z.; Koyama, R.; Ikegaya, Y.; Takahashi, T.; Tame, J.R.; Iseki, M.; Park, S.Y. Structural insight into photoactivation of an adenylate cyclase from a photosynthetic cyanobacterium (2016), Proc. Natl. Acad. Sci. USA, 113, 6659-6664 .